# MYCOBACTERIUM TUBERCULOSIS, PROTECTION AGAINST
Organism: Homo sapiens
Source: DisGeNet, disease

Members (11):
- CCL2, CD209, CISH, IFNG, IFNGR1, IRGM, MC3R, SLC11A1, SP110, TIRAP, TLR2